MED13L (mediator complex subunit 13-like)
Signalling relations curated in SPIKE. Organism: Homo sapiens.

- Upstream: ATM regulates (effect not stated) MED13L by phosphorylation [Matsuoka 2007, PMID 17525332]
- Upstream: MYC inhibits (-) MED13L by transcription regulation. MYC putative target genes [Zeller 2006, PMID 17093053]
- Interacts with: MED10 (Y2H) [PMID 17145710]; MED26 (Y2H) [PMID 17145710]; MED29 (Y2H) [PMID 17145710]; MED9 (Y2H) [PMID 17145710]; MED19 (Y2H) [PMID 17145710]; CDK19 (Y2H) [PMID 17145710]